MNXR167656: reaction in the MetaNetX namespace

Reaction: (3R)-hydroxy-(8Z,11Z,14Z,17Z,20Z,23Z)-hexacosahexaenoyl-CoA (MNXM146010) + NADP(+) (MNXM5) = 3-oxo-(8Z,11Z,14Z,17Z,20Z,23Z)-hexacosahexaenoyl-CoA (MNXM146103) + H(+) (MNXM1) + NADPH (MNXM738702)
Mass and charge balanced.
Compounds:
- (3R)-hydroxy-(8Z,11Z,14Z,17Z,20Z,23Z)-hexacosahexaenoyl-CoA (MNXM146010; chebi:76491), C47H70N7O18P3S, charge -4, SMILES CC/C=C\C/C=C\C/C=C\C/C=C\C/C=C\C/C=C\CCCC[C@@H](O)CC(=O)SCCNC(=O)CCNC(=O)[C@H](O)C(C)(C)COP(=O)([O-])OP(=O)([O-])OC[C@H]1O[C@@H](N2C=NC3=C2N=CN=C3N)[C@H](O)[C@@H]1OP(=O)([O-])[O-]
- NADP(+) (MNXM5; chebi:58349), C21H25N7O17P3, charge -3, SMILES NC(=O)C1=CC=C[N+]([C@@H]2O[C@H](COP(=O)([O-])OP(=O)([O-])OC[C@H]3O[C@@H](N4C=NC5=C4N=CN=C5N)[C@H](OP(=O)([O-])[O-])[C@@H]3O)[C@@H](O)[C@H]2O)=C1
- 3-oxo-(8Z,11Z,14Z,17Z,20Z,23Z)-hexacosahexaenoyl-CoA (MNXM146103; chebi:74305), C47H68N7O18P3S, charge -4, SMILES CC/C=C\C/C=C\C/C=C\C/C=C\C/C=C\C/C=C\CCCCC(=O)CC(=O)SCCNC(=O)CCNC(=O)[C@H](O)C(C)(C)COP(=O)([O-])OP(=O)([O-])OC[C@H]1O[C@@H](N2C=NC3=C2N=CN=C3N)[C@H](O)[C@@H]1OP(=O)([O-])[O-]
- H(+) (MNXM1; mnx:PROTON), H, charge 1, SMILES [H+]
- NADPH (MNXM738702; chebi:57783), C21H26N7O17P3, charge -4, SMILES NC(=O)C1=CN([C@@H]2O[C@H](COP(=O)([O-])OP(=O)([O-])OC[C@H]3O[C@@H](N4C=NC5=C4N=CN=C5N)[C@H](OP(=O)([O-])[O-])[C@@H]3O)[C@@H](O)[C@H]2O)C=CC1

The same reaction in each source database:
- Rhea 39575: 3-oxo-(8Z,11Z,14Z,17Z,20Z,23Z)-hexacosahexaenoyl-CoA + NADPH + H(+) = (3R)-hydroxy-(8Z,11Z,14Z,17Z,20Z,23Z)-hexacosahexaenoyl-CoA + NADP(+)
